Dimethylallyl diphosphate biosynthesis in Acinetobacter baumannii (strain AB0057)

Class: Isoprenoid biosynthesis

Sub-pathway: dimethylallyl diphosphate from (2E)-4-hydroxy-3-methylbutenyl diphosphate
Step 1 of 1: 4-hydroxy-3-methylbut-2-enyl diphosphate reductase, gene ispH (AB57_3626), UniProt B7IAU0, EC 1.17.7.4
  isopentenyl diphosphate + 2 oxidized [2Fe-2S]-[ferredoxin] + H2O = (2E)-4-hydroxy-3-methylbut-2-enyl diphosphate + 2 reduced [2Fe-2S]-[ferredoxin] + 2 H(+) [RHEA:24488]
  dimethylallyl diphosphate + 2 oxidized [2Fe-2S]-[ferredoxin] + H2O = (2E)-4-hydroxy-3-methylbut-2-enyl diphosphate + 2 reduced [2Fe-2S]-[ferredoxin] + 2 H(+) [RHEA:24825]
  Cofactors: [4Fe-4S] cluster
  Evidence for the pathway: by sequence model
